Data on one enzyme class from the literature (BRENDA) (part 2 of 2)
Substrates and products in Mycolicibacterium phlei: (S)-malate + vitamin K1 -> oxaloacetate + reduced vitamin K1 [Imai 1973]
Cofactors in Mycolicibacterium phlei: FAD (the enzyme requires FAD and vitamin K for activity) [Imai 1973]; no spectral evidence for the presence of a flavin or quinone in the purified enzyme [Imai 1973]; vitamin K1 (the enzyme requires FAD and vitamin K for activity) [Imai 1973]
Activators (+) in Mycolicibacterium phlei: Phospholipid (activity of purified enzyme is dependent on added phospholipid) [Imai 1973]
Specific activity in Mycolicibacterium phlei: 52 µmol/min/mg [Imai 1973]
Subunits in Mycolicibacterium phlei: monomer (1 * 51000, at high salt concentrations the enzyme exists as a monomeric form which is more active than the aggregated form, SDS-PAGE) [Imai 1973]
Molecular weight in Mycolicibacterium phlei: 51000 Da (1 * 51000, at high salt concentrations the enzyme exists as a monomeric form which is more active than the aggregated form, SDS-PAGE) [Imai 1973]; 53000 Da (monomeric enzyme form, gel filtration) [Imai 1973]; 164000 Da (aggregated form, gel filtration) [Imai 1973]
Natural substrates and products in Pseudomonas citronellolis: the enzyme is required for growth on acetate and linear terpenes such as citronellol and citronellic acid [Foerster-Fromme 2005]
Substrates and products in Pseudomonas citronellolis: (S)-malate + 2,6-dichlorphenolindophenol -> oxaloacetate + reduced 2,6-dichlorphenolindophenol (assay in presence of 2,3-dimethoxy-5-methyl-1,4-benzoquinone) [Foerster-Fromme 2005]
Localisation in Pseudomonas citronellolis: membrane (mainly) [Foerster-Fromme 2005]
Variants in Pseudomonas citronellolis: construction of mqoB mutants by Tn5-Tc transposon insertion, class I mutants show strongly reduced growth on citronellol and citronellic acid, class II mutants grow normally on citronellic acid but reduced on citronellol, class III mutants are auxotroph, overview [Foerster-Fromme 2005]
pH optimum in Pseudomonas citronellolis: 7.5 (assay at) [Foerster-Fromme 2005]
Temperature optimum in Pseudomonas citronellolis: 30 °C (assay at) [Foerster-Fromme 2005]
Cloning in Pseudomonas citronellolis: gene mqoB, DNA and amino acid sequence determination, analysis, and comparison, expression of mutant enzymes in Escherichia coli strain JM109 [Foerster-Fromme 2005]
Substrates and products in Mycobacterium sp.: (S)-malate + 2,6-dichlorophenol indophenol -> oxaloacetate + reduced 2,6-dichlorophenol indophenol [Imai 1978]
Cofactors in Mycobacterium sp.: FAD (in absence of FAD no reduction of 2,6-dichlorophenol indophenol is observed) [Imai 1978]
Activators (+) in Mycobacterium sp.: Phospholipid (in absence of either cardiolipin or vitamin K-3 the enzyme shows about 3% of maximal activity) [Imai 1978]; vitamin K3 (in absence of either cardiolipin or vitamin K-3 the enzyme shows about 3% of maximal activity) [Imai 1978]
Specific activity in Mycobacterium sp.: 310 µmol/min/mg [Imai 1978]
Molecular weight in Mycobacterium sp.: 51000-55000 Da (gel filtration, sucrose density gradient centrifugation) [Imai 1978]
pI in Mycobacterium sp.: 6.9 (isoelectric focusing, pH-range 6-8) [Imai 1978]
Storage in Mycobacterium sp.: -20°C, 0.3 M potassium phosphate buffer, pH 6.6, about 20% loss of activity after 2 weeks [Imai 1978]
Substrates and products in Pseudomonas putida Chester: (S)-malate + oxidized 2,6-dichlorophenol indophenol -> oxaloacetate + reduced 2,6-dichlorophenol indophenol [Phizackerley 1969, Phizackerley 1966]; (S)-malate + ubiquinone-0 -> oxaloacetate + ubiquinol-0 [Phizackerley 1969]; (S)-malate + ubiquinone-6 -> oxaloacetate + ubiquinol-6 [Phizackerley 1969]; (S)-malate + ubiquinone-9 -> oxaloacetate + ubiquinol-9 [Phizackerley 1969]; (S)-malate + vitamin K1 -> oxaloacetate + reduced vitamin K1 [Phizackerley 1969]; (S)-malate + ubiquinone-9 -> oxaloacetate + ubiquinol-9 (in the presence of both FAD and phospholipid the enzyme catalyzes the reduction of quinone by L-malate at rates equivalent to these obtained with 2,6-dichlorophenol-indophenol as terminal acceptor) [Phizackerley 1966]
Natural substrates and products in Helicobacter pylori: the enzyme is part of both the electron transfer chain and the citric acid cycle [Kather 2000]
Substrates and products in Helicobacter pylori: (S)-malate + oxidized 2,6-dichlorophenol indophenol -> oxaloacetate + reduced 2,6-dichlorophenol indophenol (the route of electrons in this assay is unclear, but it probably leads from the enzyme either directly or via quinones to 2,6-dichlorophenol indophenol. The malate-dependent 2,6-dichlorophenol indophenol reduction rate catalyzed by Helicobacter pylori membranes could be stimulated by 30 to 50% by the addition of 60 mM ubiquinone-1. This suggests that quinones play, at least in part, an intermediary role in the reduction of the dye) [Kather 2000]
Cofactors in Helicobacter pylori: ubiquinone-1 (the route of electrons in this assay is unclear, but it probably leads from the enzyme either directly or via quinones to 2,6-dichlorophenol indophenol. The malate-dependent 2,6-dichlorophenol indophenol reduction rate catalyzed by Helicobacter pylori membranes could be stimulated by 30 to 50% by the addition of 60 mM ubiquinone-1. This suggests that quinones play, at least in part, an intermediary role in the reduction of the dye) [Kather 2000]
Localisation in Helicobacter pylori: membrane [Kather 2000]
Cloning in Helicobacter pylori: expression of the HP0086 sequence from a plasmid induces high MQO activity in mqo deletion mutants of Escherichia coli or Corynebacterium glutamicum [Kather 2000]
Natural substrates and products in Bacillus sp. (in: Bacteria) PS3: (S)-malate + quinone -> oxaloacetate + quinol [Kabashima 2013]
Substrates and products in Bacillus sp. (in: Bacteria) PS3: (S)-malate + dimethyl naphthoquinone -> oxaloacetate + dimethyl naphthoquinol [Kabashima 2013]; (S)-malate + duroquinone -> oxaloacetate + duroquinol [Kabashima 2013]; (S)-malate + ubiquinone -> oxaloacetate + ubiquinol [Kabashima 2013]; the enzyme shows specificity towards ubiquinone, duroquinone, and dimethyl naphthoquinone in addition to menaquinone. And the enzyme also shows malate dehydrogenase activity, EC 1.1.1.37, overview [Kabashima 2013]
Substrates and products in Pseudomonas taetrolens ATCC 4683: (S)-malate + 2,6-dichlorophenol indophenol -> oxaloacetate + reduced 2,6-dichlorophenol indophenol (49.3% of the activity with lactose) [Oh 2020]; cellobiose + 2,6-dichlorophenolindophenol -> ? + reduced 2,6-dichlorophenolindophenol (64.3% of the activity with lactose) [Oh 2020]; lactose + 2,6-dichlorophenolindophenol -> lactobionic acid + reduced 2,6-dichlorophenolindophenol [Oh 2020]; maltose + 2,6-dichlorophenolindophenol -> ? + reduced 2,6-dichlorophenolindophenol [Oh 2020]; the enzyme only oxidized disaccharides with reducing-end glucosyl residues, such as lactose, but not monosaccharides [Oh 2020]
Localisation in Toxoplasma gondii: mitochondrion (not in cytosol, all analysed enzymes of the tricarboxylic acid ยcycle are localised in the mitochondrion) [Fleige 2008]
Cloning in Toxoplasma gondii: as c-myc-tag and pSag-S9-GFP-Cat, transfection into Toxoplasma gondii by electroporation [Fleige 2008]
Natural substrates and products in Escherichia coli: NAD-dependent malate dehydrogenase (MDH, EC 1.1.1.37) does not repress mqo expression. MQO and MDH are active at the same time in Escherichia coli. No significant role for MQO in malate oxidation in wild-type Escherichia coli. Comparing growth of the mdh single mutant to that of the double mutant containing mdh and mqo deletions indicates that MQO partly takes over the function of MDH in an mdh mutant [van der Rest 2000]
Source tissue in Escherichia coli: expression of the mqo gene and, consequently, MQO activity are regulated by carbon and energy source for growth. In batch cultures, MQO activity is highest during exponential growth and decreases sharply after onset of the stationary phase [van der Rest 2000]
Natural substrates and products in Pseudomonas oleovorans CECT 5344: (S)-malate + a quinone -> oxaloacetate + a quinol [Igeno 2011]; (S)-malate + ubiquinone -> oxaloacetate + ubiquinol [Luque-Almagro 2011]
Substrates and products in Pseudomonas oleovorans CECT 5344: (S)-malate + ubiquinone -> oxaloacetate + ubiquinol (with dichlorophenolindophenol as terminal acceptor) [Luque-Almagro 2011]
Natural substrates and products in Pseudomonas syringae: mutants lacking mqo function grow more slowly in culture than wild-type bacteria when dicarboxylates are the only available carbon source. Mqo may be required by DC3000 to meet nutritional requirements in the apoplast and may provide insight into the mechanisms underlying the important, but poorly understood process of adaptation to the host environment [Mellgren 2009]
Substrates and products in Mycobacterium sp. Takeo: (S)-malate + 2,6-dichlorophenol indophenol -> oxaloacetate + reduced 2,6-dichlorophenol indophenol [Imai 1978]

Enzyme: EC 1.1.5.4: malate dehydrogenase (quinone).
Protein in Mycolicibacterium phlei: studied in [Imai 1973]
Names used in Mycolicibacterium phlei: malate-vitamin K reductase [Imai 1973]
Protein in Pseudomonas citronellolis: mqo (Q5ECC3) (gene mqoB) [Foerster-Fromme 2005]
Names used in Pseudomonas citronellolis: malate:quinone oxidoreductase [Foerster-Fromme 2005]; Mqo [Foerster-Fromme 2005]; MqoB [Foerster-Fromme 2005]
Protein in Mycobacterium sp.: studied in [Imai 1978]
Names used in Mycobacterium sp.: FAD-dependent malate dehydrogenase [Imai 1978]
Protein in Pseudomonas putida Chester: Chester [Phizackerley 1969, Phizackerley 1966]
Protein in Helicobacter pylori: mqo (O24913) [Kather 2000]
Names used in Helicobacter pylori: malate:quinone oxidoreductase [Kather 2000]
Protein in Bacillus sp. (in: Bacteria) PS3: studied in [Kabashima 2013]
Protein in Pseudomonas taetrolens ATCC 4683: mqo (A0A0J6JSQ8) [Oh 2020]
Protein in Toxoplasma gondii: mqo (Q1KSF3) [Fleige 2008]
Names used in Toxoplasma gondii: malate dehydrogenase (MDH) [Fleige 2008]; malate:quinone oxidoreductase [Fleige 2008]
Protein in Escherichia coli: studied in [van der Rest 2000]
Names used in Escherichia coli: malate:quinone oxidoreductase (encoded by the gene mqo (previously called yojH)) [van der Rest 2000]; Mqo [van der Rest 2000]
Protein in Pseudomonas oleovorans CECT 5344: several mqo genes [Igeno 2011]; isolated from the Guadalquivir River [Luque-Almagro 2011]
Protein in Pseudomonas syringae: mqo (Q887Z4) (pv. tomato strain DC3000. Tn5 transposon insertion mutants (the Tn5 insertion disrupts the malate:quinone oxidoreductase gene) with reduced virulence on Arabidopsis thaliana) [Mellgren 2009]
Names used in Pseudomonas syringae: malate:quinone oxidoreductase [Mellgren 2009]; Mqo [Mellgren 2009]
Protein in Mycobacterium sp. Takeo: studied in [Imai 1978]

References:
[Phizackerley 1969] Phizackerley, P.J.R. Malate dehydrogenase (FAD-linked) from Pseudomonas ovalis Chester (1969), Methods Enzymol., 13, 135-140.
[Imai 1973] Imai, K.; Brodie, A.F. A phospholipid-requiring enzyme, malate-vitamin K reductase (1973), J. Biol. Chem., 248, 7487-7494.
[Imai 1978] Imai, T. FAD-dependent malate dehydrogenase, a phospholipid-requiring enzyme from Mycobacterium sp. strain Takeo. Purification and some properties (1978), Biochim. Biophys. Acta, 523, 37-46.
[Kather 2000] Kather, B.; Stingl, K.; van der Rest, M.E.; Altendorf, K.; Molenaar, D. Another unusual type of citric acid cycle enzyme in Helicobacter pylori: the malate:quinone oxidoreductase (2000), J. Bacteriol., 182, 3204-3209.
[Foerster-Fromme 2005] Foerster-Fromme, K.; Jendrossek, D. Malate:quinone oxidoreductase (MqoB) is required for growth on acetate and linear terpenes in Pseudomonas citronellolis (2005), FEMS Microbiol. Lett., 246, 25-31.
[Fleige 2008] Fleige, T.; Pfaff, N.; Gross, U.; Bohne, W. Localisation of gluconeogenesis and tricarboxylic acid (TCA)-cycle enzymes and first functional analysis of the TCA cycle in Toxoplasma gondii (2008), Int. J. Parasitol., 38, 1121-1132.
[Phizackerley 1966] Phizackerley, P.J.; Francis, M.J. Cofactor requirements of the L-malate dehydrogenase of Pseudomonas ovalis Chester (1966), Biochem. J., 101, 524-535.
[van der Rest 2000] van der Rest, M.E.; Frank, C.; Molenaar, D. Functions of the membrane-associated and cytoplasmic malate dehydrogenases in the citric acid cycle of Escherichia coli (2000), J. Bacteriol., 182, 6892-6899.
[Mellgren 2009] Mellgren, E.M.; Kloek, A.P.; Kunkel, B.N. Mqo, a tricarboxylic acid cycle enzyme, is required for virulence of Pseudomonas syringae pv. tomato strain DC3000 on Arabidopsis thaliana (2009), J. Bacteriol., 191, 3132-3141.
[Igeno 2011] Igeno, M.; Becerra, G.; Guijo, M.; Merchan, F.; Blasco, R. Metabolic adaptation of Pseudomonas pseudoalcaligenes CECT5344 to cyanide: role of malate-quinone oxidoreductases, aconitase and fumarase isoenzymes (2011), Biochem. Soc. Trans., 39, 1849-1853.
[Kabashima 2013] Kabashima, Y.; Sone, N.; Kusumoto, T.; Sakamoto, J. Purification and characterization of malate:quinone oxidoreductase from thermophilic Bacillus sp. PS3 (2013), J. Bioenerg. Biomembr., 45, 131-136.
[Luque-Almagro 2011] Luque-Almagro, V.M.; Merchan, F.; Blasco, R.; Igeno, M.I.; Martinez-Luque, M.; Moreno-Vivian, C.; Castillo, F.; Roldan, M.D. Cyanide degradation by Pseudomonas pseudoalcaligenes CECT5344 involves a malate:quinone oxidoreductase and an associated cyanide-insensitive electron transfer chain (2011), Microbiology, 157, 739-746.
[Oh 2020] Oh, Y.R.; Jang, Y.A.; Hong, S.H.; Eom, G.T. Purification and characterization of a malate quinone oxidoreductase from Pseudomonas taetrolens capable of producing valuable lactobionic acid (2020), J. Agric. Food Chem., 68, 13770-13778 .